MNXR164269: lysophospholipase

Reaction: a 2-lysophosphatidylethanolamine (MNXM1107786) + H2O (WATER) = sn-glycero-3-phosphoethanolamine (MNXM734941) + a carboxylate (MNXM739617)
Not balanced or not checked.
Compounds:
- a 2-lysophosphatidylethanolamine (MNXM1107786; metacycM:2-LYSOPHOSPHATIDYLETHANOLAMINES), C6H13NO7P*, charge 0, SMILES [*]C(=O)OC[C@@H](O)COP(=O)([O-])OCC[NH3+]
- H2O (WATER; mnx:WATER), H2O, charge 0, SMILES [H]O[H]
- sn-glycero-3-phosphoethanolamine (MNXM734941; chebi:143890), C5H14NO6P, charge 0, SMILES [NH3+]CCOP(=O)([O-])OC[C@H](O)CO
- a carboxylate (MNXM739617; metacycM:Carboxylates), CO2*, charge -1, SMILES [*]C(=O)[O-]
EC numbers: 3.1.1.5 (lysophospholipase)

The same reaction in each source database:
- MetaCyc RXN-19312: a 2-lysophosphatidylethanolamine + H2O => a carboxylate + sn-glycero-3-phosphoethanolamine + H+
